Ceramide (d14:1(4E))

SwissLipids class SLM:000399804.
Abbreviation: Cer(d14:1(4E))
Synonyms: N-acyltetradecasphing-4-enine
Parent class: Ceramide
Formula: C15H28NO3R
SMILES: CCCCCCCCC\C=C\[C@@H](O)[C@H](CO)NC([*])=O
ChEBI: CHEBI:82876
Lipid structures in the class: 85